FOXD1
Organism: Homo sapiens
Identifier: Q16676
Protein name: Forkhead box protein D1

Regulation collected from pathway and interaction resources:
1. AR (Androgen receptor) regulates transcription of FOXD1 [HTRIdb; PMID 20610535]
2. ETS1 (Protein C-ets-1) induces transcription of FOXD1 [ExTRI, NTNU.Curated, PAZAR, RegNetwork, TFactS, TRED, TRRD, TRRUST, DoRothEA confidence A; PMID 9867825]
3. GLI1 (Transcription activator GLI1) induces transcription of FOXD1 [TFactS; PMID 12444557]
4. hsa-miR-30a-5p targets the mRNA of FOXD1 [miRTarBase; PMID 23445407, 31602254]

Intercellular roles and location: intracellular